Classical monocytes
Organism: Homo sapiens
Source: CellTypist, cell subtype

Members (8):
1. ANKRD34B, CD14, CD207, CST3, MTARC1, S100A12, S100A9, TRBV10-1